Reactions and enzymes of one metabolic pathway
- fructose-bisphosphate aldolase (EC 4.1.2.13) [Homo sapiens ALDOA, ALDOB, ALDOC; Mus musculus Aldoa, Aldob, Aldoc; Saccharomyces cerevisiae S288C FBA1; Escherichia coli K-12 fbaB, fbaA; Arabidopsis thaliana FBA4, FBA5, FBA6, FBA7, FBA8, FBA1, FBA2, FBA3; Bacillus subtilis subsp. subtilis str. 168 fbaA]; tagatose-bisphosphate aldolase (EC 4.1.2.40) [Escherichia coli K-12 gatY, kbaY]: D-fructose 1,6-bisphosphate = glycerone phosphate + D-glyceraldehyde 3-phosphate
   note: natural substrates
   ids: KEGG R01068,R01070; MetaCyc F16ALDOLASE-RXN; SABIO-RK 1338,3; BRENDA BR344,BS398846
- transketolase (EC 2.2.1.1) [Homo sapiens TKTL1, TKTL2, TKT; Mus musculus Tktl1, Tktl2, Tkt; Saccharomyces cerevisiae S288C TKL1, TKL2; Escherichia coli K-12 tktA, tktB; Arabidopsis thaliana TKL-1, TKL-2; Bacillus subtilis subsp. subtilis str. 168 tkt]; formaldehyde transketolase (EC 2.2.1.3): sedoheptulose 7-phosphate + D-glyceraldehyde 3-phosphate = D-ribose 5-phosphate + D-xylulose 5-phosphate
   note: TPP-dependent enzyme (see R06863+R06861); natural substrates
   ids: KEGG R01641; MetaCyc 1TRANSKETO-RXN; BRENDA BR43957,BS320211
- transketolase (EC 2.2.1.1) [Homo sapiens TKTL1, TKTL2, TKT; Mus musculus Tktl1, Tktl2, Tkt; Saccharomyces cerevisiae S288C TKL1, TKL2; Escherichia coli K-12 tktA, tktB; Arabidopsis thaliana TKL-1, TKL-2; Bacillus subtilis subsp. subtilis str. 168 tkt]; transaldolase (EC 2.2.1.2) [Homo sapiens TALDO1; Mus musculus Taldo1; Saccharomyces cerevisiae S288C TAL1, NQM1; Escherichia coli K-12 talA, talB; Bacillus subtilis subsp. subtilis str. 168 tal]: sedoheptulose 7-phosphate + D-glyceraldehyde 3-phosphate = D-erythrose 4-phosphate + D-fructose 6-phosphate
   note: natural substrates
   ids: KEGG R01827,R08575; MetaCyc TRANSALDOL-RXN; SABIO-RK 8744; BRENDA BR43958,BS409136
- 6-phosphofructo-2-kinase (EC 2.7.1.105) [Homo sapiens PFKFB1, PFKFB2, PFKFB3, PFKFB4; Mus musculus Pfkfb1, Pfkfb2, Pfkfb4; Saccharomyces cerevisiae S288C PFK26, PFK27, YLR345W; Arabidopsis thaliana FKFBP]; 6-phosphofructokinase (EC 2.7.1.11) [Homo sapiens PFKL, PFKM, PFKP; Mus musculus Pfkl, Pfkm, Pfkp; Saccharomyces cerevisiae S288C PFK1, PFK2; Escherichia coli K-12 pfkA, pfkB; Arabidopsis thaliana PFK1, PFK2, PFK3, PFK4, PFK5, PFK6, PFK7; Bacillus subtilis subsp. subtilis str. 168 pfkA]; tagatose-6-phosphate kinase (EC 2.7.1.144); ADP-specific phosphofructokinase (EC 2.7.1.146): ATP + beta-D-fructofuranose 6-phosphate = ADP + beta-D-fructofuranose 1,6-bisphosphate
   note: natural substrates
   ids: KEGG R00756,R04779; MetaCyc 6PFRUCTPHOS-RXN; SABIO-RK 1113,12923,2; BRENDA BR47724,BS357047
- 3-hexulose-6-phosphate synthase (EC 4.1.2.43) [Bacillus subtilis subsp. subtilis str. 168 hxlA]: D-arabino-hex-3-ulose 6-phosphate = D-ribulose 5-phosphate + formaldehyde
   note: natural substrates
   ids: KEGG R05338; MetaCyc R10-RXN; SABIO-RK 561; BRENDA BR48972
- 6-phospho-3-hexuloisomerase (EC 5.3.1.27) [Bacillus subtilis subsp. subtilis str. 168 hxlB]: D-arabino-hex-3-ulose 6-phosphate = D-fructose 6-phosphate
   note: natural substrates
   ids: KEGG R05339; MetaCyc R12-RXN; SABIO-RK 560; BRENDA BR48975
- ribose-5-phosphate isomerase (EC 5.3.1.6) [Homo sapiens RPIA; Mus musculus Rpia; Saccharomyces cerevisiae S288C RKI1; Escherichia coli K-12 rpiA, rpiB; Arabidopsis thaliana RPI1, RPI2, RPI3, RPI4]: D-Ribose 5-phosphate = D-ribulose 5-phosphate
   note: natural substrates
   ids: KEGG R01056; MetaCyc RIB5PISOM-RXN; BRENDA BR237
- transketolase (EC 2.2.1.1) [Homo sapiens TKTL1, TKTL2, TKT; Mus musculus Tktl1, Tktl2, Tkt; Saccharomyces cerevisiae S288C TKL1, TKL2; Escherichia coli K-12 tktA, tktB; Arabidopsis thaliana TKL-1, TKL-2; Bacillus subtilis subsp. subtilis str. 168 tkt]; formaldehyde transketolase (EC 2.2.1.3): D-xylulose 5-phosphate + D-erythrose 4-phosphate = D-fructose 6-phosphate + D-glyceraldehyde 3-phosphate
   note: natural substrates
   ids: KEGG R01067,R01830; MetaCyc 2TRANSKETO-RXN; SABIO-RK 1337; BRENDA BS320170,BS320221,BS434641
- ribulose-phosphate 3-epimerase (EC 5.1.3.1) [Homo sapiens RPEL1, RPE; Mus musculus Rpe; Saccharomyces cerevisiae S288C RPE1; Escherichia coli K-12 rpe; Arabidopsis thaliana RPE; Bacillus subtilis subsp. subtilis str. 168 rpe]; D-erythrulose 4-phosphate isomerase (EC 5.3.1.34): D-ribulose 5-phosphate = D-xylulose 5-phosphate
   note: natural substrates
   ids: KEGG R01529; MetaCyc RIBULP3EPIM-RXN; SABIO-RK 62; BRENDA BR184
Gene names in square brackets are Swiss-Prot proteins with that EC number.

Pathway: formaldehyde assimilation II (assimilatory RuMP Cycle) (MetaCyc pathway; reactions matched in BKMS-react)